Heterotrimeric GTP-binding protein coupled receptor signaling pathway (through G alpha i, adenylate cyclase and cAMP) ( GPCR signaling (G alpha i) ) (part 12 of 13)
Source: INOH, through Pathway Commons. Organism: Homo sapiens.
The pairs below are inferred automatically from reactions and complexes. Any citations are for those, not for the pair itself. Where INOH names a whole class, such as kinases, every member is listed, tested or not.

Network:
Found in complexes with one another: FGF10, GRM5 [PMID 14734786].
Found in complexes with one another: FGF11, GRM5 [PMID 14734786].
Found in complexes with one another: FGF13, GRM5 [PMID 14734786].
Found in complexes with one another: FGF14, GRM5 [PMID 14734786].
Found in complexes with one another: FGF16, GRM5 [PMID 14734786].
Found in complexes with one another: FGF17, GRM5 [PMID 14734786].
Found in complexes with one another: FGF18, GRM5 [PMID 14734786].
Found in complexes with one another: FGF19, GRM5 [PMID 14734786].
Found in complexes with one another: FGF2, GRM5 [PMID 14734786].
Found in complexes with one another: FGF20, GRM5 [PMID 14734786].
Found in complexes with one another: FGF21, GRM5 [PMID 14734786].
Found in complexes with one another: FGF22, GRM5 [PMID 14734786].
Found in complexes with one another: FGF23, GRM5 [PMID 14734786].
Found in complexes with one another: FGF3, GRM5 [PMID 14734786].
Found in complexes with one another: FGF4, GRM5 [PMID 14734786].
Found in complexes with one another: FGF5, GRM5 [PMID 14734786].
Found in complexes with one another: FGF6, GRM5 [PMID 14734786].
Found in complexes with one another: FGF7, GRM5 [PMID 14734786].
Found in complexes with one another: FGF8, GRM5 [PMID 14734786].
Found in complexes with one another: FGF9, GRM5 [PMID 14734786].
Found in complexes with one another: FSHB, GRM5 [PMID 14734786].
Found in complexes with one another: GAL, GRM5 [PMID 14734786].
Found in complexes with one another: GAST, GRM5 [PMID 14734786].
Found in complexes with one another: GCG, GRM5 [PMID 14734786].
Found in complexes with one another: GDF10, GRM5 [PMID 14734786].
Found in complexes with one another: GDF11, GRM5 [PMID 14734786].
Found in complexes with one another: GDF2, GRM5 [PMID 14734786].
Found in complexes with one another: GDF3, GRM5 [PMID 14734786].
Found in complexes with one another: GDF5, GRM5 [PMID 14734786].
Found in complexes with one another: GDF6, GRM5 [PMID 14734786].
Found in complexes with one another: GDF7, GRM5 [PMID 14734786].
Found in complexes with one another: GDF9, GRM5 [PMID 14734786].
Found in complexes with one another: GDNF, GRM5 [PMID 14734786].
Found in complexes with one another: GH1, GRM5 [PMID 14734786].
Found in complexes with one another: GHRH, GRM5 [PMID 14734786].
Found in complexes with one another: GIP, GRM5 [PMID 14734786].
Found in complexes with one another: GNRH1, GRM5 [PMID 14734786].
Found in complexes with one another: GRM5, GRP [PMID 14734786].
Found in complexes with one another: GRM5, HBEGF [PMID 14734786].
Found in complexes with one another: GRM5, HGF [PMID 14734786].
Found in complexes with one another: GRM5, IFNA1 [PMID 14734786].
Found in complexes with one another: GRM5, IFNA10 [PMID 14734786].
Found in complexes with one another: GRM5, IFNA13 [PMID 14734786].
Found in complexes with one another: GRM5, IFNA14 [PMID 14734786].
Found in complexes with one another: GRM5, IFNA16 [PMID 14734786].
Found in complexes with one another: GRM5, IFNA17 [PMID 14734786].
Found in complexes with one another: GRM5, IFNA2 [PMID 14734786].
Found in complexes with one another: GRM5, IFNA21 [PMID 14734786].
Found in complexes with one another: GRM5, IFNA4 [PMID 14734786].
Found in complexes with one another: GRM5, IFNA5 [PMID 14734786].
Found in complexes with one another: GRM5, IFNA6 [PMID 14734786].
Found in complexes with one another: GRM5, IFNA7 [PMID 14734786].
Found in complexes with one another: GRM5, IFNA8 [PMID 14734786].
Found in complexes with one another: GRM5, IFNB1 [PMID 14734786].
Found in complexes with one another: GRM5, IFNG [PMID 14734786].
Found in complexes with one another: GRM5, IFNW1 [PMID 14734786].
Found in complexes with one another: GRM5, IGF1 [PMID 14734786].
Found in complexes with one another: GRM5, IGF2 [PMID 14734786].
Found in complexes with one another: GRM5, IHH [PMID 14734786].
Found in complexes with one another: GRM5, IL10 [PMID 14734786].
Found in complexes with one another: GRM5, IL11 [PMID 14734786].
Found in complexes with one another: GRM5, IL12A [PMID 14734786].
Found in complexes with one another: GRM5, IL12B [PMID 14734786].
Found in complexes with one another: GRM5, IL13 [PMID 14734786].
Found in complexes with one another: GRM5, IL15 [PMID 14734786].
Found in complexes with one another: GRM5, IL16 [PMID 14734786].
Found in complexes with one another: GRM5, IL17A [PMID 14734786].
Found in complexes with one another: GRM5, IL18 [PMID 14734786].
Found in complexes with one another: GRM5, IL1A [PMID 14734786].
Found in complexes with one another: GRM5, IL1B [PMID 14734786].
Found in complexes with one another: GRM5, IL3 [PMID 14734786].
Found in complexes with one another: GRM5, IL4 [PMID 14734786].
Found in complexes with one another: GRM5, IL5 [PMID 14734786].
Found in complexes with one another: GRM5, IL6 [PMID 14734786].
Found in complexes with one another: GRM5, IL7 [PMID 14734786].
Found in complexes with one another: GRM5, IL9 [PMID 14734786].
Found in complexes with one another: GRM5, INHA [PMID 14734786].
Found in complexes with one another: GRM5, INHBA [PMID 14734786].
Found in complexes with one another: GRM5, INHBB [PMID 14734786].
Found in complexes with one another: GRM5, INHBC [PMID 14734786].
Found in complexes with one another: GRM5, INHBE [PMID 14734786].
Found in complexes with one another: GRM5, INS [PMID 14734786].
Found in complexes with one another: GRM5, JAG1 [PMID 14734786].
Found in complexes with one another: GRM5, JAG2 [PMID 14734786].
Found in complexes with one another: GRM5, KITLG [PMID 14734786].
Found in complexes with one another: GRM5, KNG1 [PMID 14734786].
Found in complexes with one another: GRM5, LEP [PMID 14734786].
Found in complexes with one another: GRM5, LHB [PMID 14734786].
Found in complexes with one another: GRM5, LIF [PMID 14734786].
Found in complexes with one another: GRM5, LTA [PMID 14734786].
Found in complexes with one another: GRM5, MLN [PMID 14734786].
Found in complexes with one another: GRM5, MSTN [PMID 14734786].
Found in complexes with one another: GRM5, NDP [PMID 14734786].
Found in complexes with one another: GRM5, NGF [PMID 14734786].
Found in complexes with one another: GRM5, NODAL [PMID 14734786].
Found in complexes with one another: GRM5, NPPA [PMID 14734786].
Found in complexes with one another: GRM5, NPY [PMID 14734786].
Found in complexes with one another: GRM5, NRG1 [PMID 14734786].
Found in complexes with one another: GRM5, NRG2 [PMID 14734786].
Found in complexes with one another: GRM5, NRG3 [PMID 14734786].
Found in complexes with one another: GRM5, NRG4 [PMID 14734786].
Found in complexes with one another: GRM5, NTF3 [PMID 14734786].
Found in complexes with one another: GRM5, NTF4 [PMID 14734786].
Found in complexes with one another: GRM5, OXT [PMID 14734786].
Found in complexes with one another: GRM5, PDGFA [PMID 14734786].
Found in complexes with one another: GRM5, PDGFB [PMID 14734786].
Found in complexes with one another: GRM5, POMC [PMID 14734786].
Found in complexes with one another: GRM5, PPY [PMID 14734786].
Found in complexes with one another: GRM5, PRL [PMID 14734786].
Found in complexes with one another: GRM5, PRLH [PMID 14734786].
Found in complexes with one another: GRM5, PYY [PMID 14734786].
Found in complexes with one another: GRM5, SCT [PMID 14734786].
Found in complexes with one another: GRM5, SHH [PMID 14734786].
Found in complexes with one another: GRM5, SST [PMID 14734786].
Found in complexes with one another: GRM5, TAC1 [PMID 14734786].
Found in complexes with one another: GRM5, TAC3 [PMID 14734786].
Found in complexes with one another: GRM5, TGFA [PMID 14734786].
Found in complexes with one another: GRM5, TGFB1 [PMID 14734786].
Found in complexes with one another: GRM5, TGFB2 [PMID 14734786].
Found in complexes with one another: GRM5, TGFB3 [PMID 14734786].
Found in complexes with one another: GRM5, THPO [PMID 14734786].
Found in complexes with one another: GRM5, TNF [PMID 14734786].
Found in complexes with one another: GRM5, TNFSF10 [PMID 14734786].
Found in complexes with one another: GRM5, TRH [PMID 14734786].
Found in complexes with one another: GRM5, TSHB [PMID 14734786].
Found in complexes with one another: GRM5, TXLNA [PMID 14734786].
Found in complexes with one another: GRM5, VEGFA [PMID 14734786].
Found in complexes with one another: GRM5, VEGFB [PMID 14734786].
Found in complexes with one another: GRM5, VEGFC [PMID 14734786].
Found in complexes with one another: GRM5, VEGFD [PMID 14734786].
Found in complexes with one another: GRM5, VIP [PMID 14734786].
Found in complexes with one another: GRM5, WNT1 [PMID 14734786].
Found in complexes with one another: GRM5, WNT10A [PMID 14734786].
Found in complexes with one another: GRM5, WNT10B [PMID 14734786].
Found in complexes with one another: GRM5, WNT11 [PMID 14734786].
Found in complexes with one another: GRM5, WNT16 [PMID 14734786].
Found in complexes with one another: GRM5, WNT2 [PMID 14734786].
Found in complexes with one another: GRM5, WNT2B [PMID 14734786].
Found in complexes with one another: GRM5, WNT3 [PMID 14734786].
Found in complexes with one another: GRM5, WNT3A [PMID 14734786].
Found in complexes with one another: GRM5, WNT4 [PMID 14734786].
Found in complexes with one another: GRM5, WNT5A [PMID 14734786].
Found in complexes with one another: GRM5, WNT5B [PMID 14734786].
Found in complexes with one another: GRM5, WNT6 [PMID 14734786].
Found in complexes with one another: GRM5, WNT7A [PMID 14734786].
Found in complexes with one another: GRM5, WNT7B [PMID 14734786].
Found in complexes with one another: GRM5, WNT8A [PMID 14734786].
Found in complexes with one another: GRM5, WNT8B [PMID 14734786].
Found in complexes with one another: GRM5, WNT9A [PMID 14734786].
Found in complexes with one another: GRM5, WNT9B [PMID 14734786].
Found in complexes with one another: GNAI1, GNB3, GNGT2, GRM6 [PMID 14734786].
Found in complexes with one another: GNAI2, GNB5, GRM6 [PMID 14734786].
Found in complexes with one another: AGT, GRM6 [PMID 14734786].
Found in complexes with one another: AREG, GRM6 [PMID 14734786].
Found in complexes with one another: AVP, GRM6 [PMID 14734786].
Found in complexes with one another: BDNF, GRM6 [PMID 14734786].
Found in complexes with one another: BMP10, GRM6 [PMID 14734786].
Found in complexes with one another: BMP15, GRM6 [PMID 14734786].
Found in complexes with one another: BMP2, GRM6 [PMID 14734786].
Found in complexes with one another: BMP3, GRM6 [PMID 14734786].
Found in complexes with one another: BMP4, GRM6 [PMID 14734786].
Found in complexes with one another: BMP5, GRM6 [PMID 14734786].
Found in complexes with one another: BMP6, GRM6 [PMID 14734786].
Found in complexes with one another: BMP7, GRM6 [PMID 14734786].
Found in complexes with one another: BMP8B, GRM6 [PMID 14734786].
Found in complexes with one another: BTC, GRM6 [PMID 14734786].
Found in complexes with one another: CALCA, GRM6 [PMID 14734786].
Found in complexes with one another: CALCB, GRM6 [PMID 14734786].
Found in complexes with one another: CCK, GRM6 [PMID 14734786].
Found in complexes with one another: CD40LG, GRM6 [PMID 14734786].
Found in complexes with one another: CD80, GRM6 [PMID 14734786].
Found in complexes with one another: CD86, GRM6 [PMID 14734786].
Found in complexes with one another: CGA, GRM6 [PMID 14734786].
Found in complexes with one another: CRH, GRM6 [PMID 14734786].
Found in complexes with one another: CSF2, GRM6 [PMID 14734786].
Found in complexes with one another: CSF3, GRM6 [PMID 14734786].
Found in complexes with one another: CXCL8, GRM6 [PMID 14734786].
Found in complexes with one another: DBI, GRM6 [PMID 14734786].
Found in complexes with one another: DHH, GRM6 [PMID 14734786].
Found in complexes with one another: DLL1, GRM6 [PMID 14734786].
Found in complexes with one another: DLL3, GRM6 [PMID 14734786].
Found in complexes with one another: DLL4, GRM6 [PMID 14734786].
Found in complexes with one another: EDN1, GRM6 [PMID 14734786].
Found in complexes with one another: EDN2, GRM6 [PMID 14734786].
Found in complexes with one another: EDN3, GRM6 [PMID 14734786].
Found in complexes with one another: EGF, GRM6 [PMID 14734786].
Found in complexes with one another: EPO, GRM6 [PMID 14734786].
Found in complexes with one another: EREG, GRM6 [PMID 14734786].
Found in complexes with one another: FASLG, GRM6 [PMID 14734786].
Found in complexes with one another: FGF1, GRM6 [PMID 14734786].
Found in complexes with one another: FGF10, GRM6 [PMID 14734786].
Found in complexes with one another: FGF11, GRM6 [PMID 14734786].
Found in complexes with one another: FGF13, GRM6 [PMID 14734786].
Found in complexes with one another: FGF14, GRM6 [PMID 14734786].
Found in complexes with one another: FGF16, GRM6 [PMID 14734786].
Found in complexes with one another: FGF17, GRM6 [PMID 14734786].
Found in complexes with one another: FGF18, GRM6 [PMID 14734786].
Found in complexes with one another: FGF19, GRM6 [PMID 14734786].
Found in complexes with one another: FGF2, GRM6 [PMID 14734786].
Found in complexes with one another: FGF20, GRM6 [PMID 14734786].
Found in complexes with one another: FGF21, GRM6 [PMID 14734786].
Found in complexes with one another: FGF22, GRM6 [PMID 14734786].
Found in complexes with one another: FGF23, GRM6 [PMID 14734786].
Found in complexes with one another: FGF3, GRM6 [PMID 14734786].
Found in complexes with one another: FGF4, GRM6 [PMID 14734786].
Found in complexes with one another: FGF5, GRM6 [PMID 14734786].
Found in complexes with one another: FGF6, GRM6 [PMID 14734786].
Found in complexes with one another: FGF7, GRM6 [PMID 14734786].
Found in complexes with one another: FGF8, GRM6 [PMID 14734786].
Found in complexes with one another: FGF9, GRM6 [PMID 14734786].
Found in complexes with one another: FSHB, GRM6 [PMID 14734786].
Found in complexes with one another: GAL, GRM6 [PMID 14734786].
Found in complexes with one another: GAST, GRM6 [PMID 14734786].
Found in complexes with one another: GCG, GRM6 [PMID 14734786].
Found in complexes with one another: GDF10, GRM6 [PMID 14734786].
Found in complexes with one another: GDF11, GRM6 [PMID 14734786].
Found in complexes with one another: GDF2, GRM6 [PMID 14734786].
Found in complexes with one another: GDF3, GRM6 [PMID 14734786].
Found in complexes with one another: GDF5, GRM6 [PMID 14734786].
Found in complexes with one another: GDF6, GRM6 [PMID 14734786].
Found in complexes with one another: GDF7, GRM6 [PMID 14734786].
Found in complexes with one another: GDF9, GRM6 [PMID 14734786].
Found in complexes with one another: GDNF, GRM6 [PMID 14734786].
Found in complexes with one another: GH1, GRM6 [PMID 14734786].
Found in complexes with one another: GHRH, GRM6 [PMID 14734786].
Found in complexes with one another: GIP, GRM6 [PMID 14734786].
Found in complexes with one another: GNRH1, GRM6 [PMID 14734786].
Found in complexes with one another: GRM6, GRP [PMID 14734786].
Found in complexes with one another: GRM6, HBEGF [PMID 14734786].
Found in complexes with one another: GRM6, HGF [PMID 14734786].
Found in complexes with one another: GRM6, IFNA1 [PMID 14734786].
Found in complexes with one another: GRM6, IFNA10 [PMID 14734786].
Found in complexes with one another: GRM6, IFNA13 [PMID 14734786].
Found in complexes with one another: GRM6, IFNA14 [PMID 14734786].
Found in complexes with one another: GRM6, IFNA16 [PMID 14734786].
Found in complexes with one another: GRM6, IFNA17 [PMID 14734786].
Found in complexes with one another: GRM6, IFNA2 [PMID 14734786].
Found in complexes with one another: GRM6, IFNA21 [PMID 14734786].
Found in complexes with one another: GRM6, IFNA4 [PMID 14734786].
Found in complexes with one another: GRM6, IFNA5 [PMID 14734786].
Found in complexes with one another: GRM6, IFNA6 [PMID 14734786].
Found in complexes with one another: GRM6, IFNA7 [PMID 14734786].
Found in complexes with one another: GRM6, IFNA8 [PMID 14734786].
Found in complexes with one another: GRM6, IFNB1 [PMID 14734786].
Found in complexes with one another: GRM6, IFNG [PMID 14734786].
Found in complexes with one another: GRM6, IFNW1 [PMID 14734786].
Found in complexes with one another: GRM6, IGF1 [PMID 14734786].
Found in complexes with one another: GRM6, IGF2 [PMID 14734786].
Found in complexes with one another: GRM6, IHH [PMID 14734786].
Found in complexes with one another: GRM6, IL10 [PMID 14734786].
Found in complexes with one another: GRM6, IL11 [PMID 14734786].
Found in complexes with one another: GRM6, IL12A [PMID 14734786].
Found in complexes with one another: GRM6, IL12B [PMID 14734786].
Found in complexes with one another: GRM6, IL13 [PMID 14734786].
Found in complexes with one another: GRM6, IL15 [PMID 14734786].
Found in complexes with one another: GRM6, IL16 [PMID 14734786].
Found in complexes with one another: GRM6, IL17A [PMID 14734786].
Found in complexes with one another: GRM6, IL18 [PMID 14734786].
Found in complexes with one another: GRM6, IL1A [PMID 14734786].
Found in complexes with one another: GRM6, IL1B [PMID 14734786].
Found in complexes with one another: GRM6, IL3 [PMID 14734786].
Found in complexes with one another: GRM6, IL4 [PMID 14734786].
Found in complexes with one another: GRM6, IL5 [PMID 14734786].
Found in complexes with one another: GRM6, IL6 [PMID 14734786].
Found in complexes with one another: GRM6, IL7 [PMID 14734786].
Found in complexes with one another: GRM6, IL9 [PMID 14734786].
Found in complexes with one another: GRM6, INHA [PMID 14734786].
Found in complexes with one another: GRM6, INHBA [PMID 14734786].
Found in complexes with one another: GRM6, INHBB [PMID 14734786].
Found in complexes with one another: GRM6, INHBC [PMID 14734786].
Found in complexes with one another: GRM6, INHBE [PMID 14734786].
Found in complexes with one another: GRM6, INS [PMID 14734786].
Found in complexes with one another: GRM6, JAG1 [PMID 14734786].
Found in complexes with one another: GRM6, JAG2 [PMID 14734786].
Found in complexes with one another: GRM6, KITLG [PMID 14734786].
Found in complexes with one another: GRM6, KNG1 [PMID 14734786].
Found in complexes with one another: GRM6, LEP [PMID 14734786].
Found in complexes with one another: GRM6, LHB [PMID 14734786].
Found in complexes with one another: GRM6, LIF [PMID 14734786].
Found in complexes with one another: GRM6, LTA [PMID 14734786].
Found in complexes with one another: GRM6, MLN [PMID 14734786].
Found in complexes with one another: GRM6, MSTN [PMID 14734786].
Found in complexes with one another: GRM6, NDP [PMID 14734786].
Found in complexes with one another: GRM6, NGF [PMID 14734786].
Found in complexes with one another: GRM6, NODAL [PMID 14734786].
Found in complexes with one another: GRM6, NPPA [PMID 14734786].
Found in complexes with one another: GRM6, NPY [PMID 14734786].
Found in complexes with one another: GRM6, NRG1 [PMID 14734786].
Found in complexes with one another: GRM6, NRG2 [PMID 14734786].
Found in complexes with one another: GRM6, NRG3 [PMID 14734786].
Found in complexes with one another: GRM6, NRG4 [PMID 14734786].
Found in complexes with one another: GRM6, NTF3 [PMID 14734786].
Found in complexes with one another: GRM6, NTF4 [PMID 14734786].
Found in complexes with one another: GRM6, OXT [PMID 14734786].
Found in complexes with one another: GRM6, PDGFA [PMID 14734786].
Found in complexes with one another: GRM6, PDGFB [PMID 14734786].
Found in complexes with one another: GRM6, POMC [PMID 14734786].
Found in complexes with one another: GRM6, PPY [PMID 14734786].
Found in complexes with one another: GRM6, PRL [PMID 14734786].
Found in complexes with one another: GRM6, PRLH [PMID 14734786].
Found in complexes with one another: GRM6, PYY [PMID 14734786].
Found in complexes with one another: GRM6, SCT [PMID 14734786].
Found in complexes with one another: GRM6, SHH [PMID 14734786].
Found in complexes with one another: GRM6, SST [PMID 14734786].
Found in complexes with one another: GRM6, TAC1 [PMID 14734786].
Found in complexes with one another: GRM6, TAC3 [PMID 14734786].
Found in complexes with one another: GRM6, TGFA [PMID 14734786].
Found in complexes with one another: GRM6, TGFB1 [PMID 14734786].
Found in complexes with one another: GRM6, TGFB2 [PMID 14734786].
Found in complexes with one another: GRM6, TGFB3 [PMID 14734786].
Found in complexes with one another: GRM6, THPO [PMID 14734786].
Found in complexes with one another: GRM6, TNF [PMID 14734786].
Found in complexes with one another: GRM6, TNFSF10 [PMID 14734786].
Found in complexes with one another: GRM6, TRH [PMID 14734786].
Found in complexes with one another: GRM6, TSHB [PMID 14734786].
Found in complexes with one another: GRM6, TXLNA [PMID 14734786].
Found in complexes with one another: GRM6, VEGFA [PMID 14734786].
Found in complexes with one another: GRM6, VEGFB [PMID 14734786].
Found in complexes with one another: GRM6, VEGFC [PMID 14734786].
Found in complexes with one another: GRM6, VEGFD [PMID 14734786].
Found in complexes with one another: GRM6, VIP [PMID 14734786].
Found in complexes with one another: GRM6, WNT1 [PMID 14734786].
Found in complexes with one another: GRM6, WNT10A [PMID 14734786].
Found in complexes with one another: GRM6, WNT10B [PMID 14734786].
Found in complexes with one another: GRM6, WNT11 [PMID 14734786].
Found in complexes with one another: GRM6, WNT16 [PMID 14734786].
Found in complexes with one another: GRM6, WNT2 [PMID 14734786].
Found in complexes with one another: GRM6, WNT2B [PMID 14734786].
Found in complexes with one another: GRM6, WNT3 [PMID 14734786].
Found in complexes with one another: GRM6, WNT3A [PMID 14734786].
Found in complexes with one another: GRM6, WNT4 [PMID 14734786].
Found in complexes with one another: GRM6, WNT5A [PMID 14734786].
Found in complexes with one another: GRM6, WNT5B [PMID 14734786].
Found in complexes with one another: GRM6, WNT6 [PMID 14734786].
Found in complexes with one another: GRM6, WNT7A [PMID 14734786].
Found in complexes with one another: GRM6, WNT7B [PMID 14734786].
Found in complexes with one another: GRM6, WNT8A [PMID 14734786].
Found in complexes with one another: GRM6, WNT8B [PMID 14734786].
Found in complexes with one another: GRM6, WNT9A [PMID 14734786].
Found in complexes with one another: GRM6, WNT9B [PMID 14734786].
Found in complexes with one another: GNAI1, GNB3, GNGT2, GRM7 [PMID 14734786].
Found in complexes with one another: GNAI2, GNB5, GRM7 [PMID 14734786].
Found in complexes with one another: AGT, GRM7 [PMID 14734786].
Found in complexes with one another: AREG, GRM7 [PMID 14734786].
Found in complexes with one another: AVP, GRM7 [PMID 14734786].
Found in complexes with one another: BDNF, GRM7 [PMID 14734786].
Found in complexes with one another: BMP10, GRM7 [PMID 14734786].
Found in complexes with one another: BMP15, GRM7 [PMID 14734786].
Found in complexes with one another: BMP2, GRM7 [PMID 14734786].
Found in complexes with one another: BMP3, GRM7 [PMID 14734786].
Found in complexes with one another: BMP4, GRM7 [PMID 14734786].
Found in complexes with one another: BMP5, GRM7 [PMID 14734786].
Found in complexes with one another: BMP6, GRM7 [PMID 14734786].
Found in complexes with one another: BMP7, GRM7 [PMID 14734786].
Found in complexes with one another: BMP8B, GRM7 [PMID 14734786].
Found in complexes with one another: BTC, GRM7 [PMID 14734786].
Found in complexes with one another: CALCA, GRM7 [PMID 14734786].
Found in complexes with one another: CALCB, GRM7 [PMID 14734786].
Found in complexes with one another: CCK, GRM7 [PMID 14734786].
Found in complexes with one another: CD40LG, GRM7 [PMID 14734786].
Found in complexes with one another: CD80, GRM7 [PMID 14734786].
Found in complexes with one another: CD86, GRM7 [PMID 14734786].
Found in complexes with one another: CGA, GRM7 [PMID 14734786].
Found in complexes with one another: CRH, GRM7 [PMID 14734786].
Found in complexes with one another: CSF2, GRM7 [PMID 14734786].
Found in complexes with one another: CSF3, GRM7 [PMID 14734786].
Found in complexes with one another: CXCL8, GRM7 [PMID 14734786].
Found in complexes with one another: DBI, GRM7 [PMID 14734786].
Found in complexes with one another: DHH, GRM7 [PMID 14734786].
Found in complexes with one another: DLL1, GRM7 [PMID 14734786].
Found in complexes with one another: DLL3, GRM7 [PMID 14734786].
Found in complexes with one another: DLL4, GRM7 [PMID 14734786].
Found in complexes with one another: EDN1, GRM7 [PMID 14734786].
Found in complexes with one another: EDN2, GRM7 [PMID 14734786].
Found in complexes with one another: EDN3, GRM7 [PMID 14734786].
Found in complexes with one another: EGF, GRM7 [PMID 14734786].
Found in complexes with one another: EPO, GRM7 [PMID 14734786].
Found in complexes with one another: EREG, GRM7 [PMID 14734786].
Found in complexes with one another: FASLG, GRM7 [PMID 14734786].
Found in complexes with one another: FGF1, GRM7 [PMID 14734786].
Found in complexes with one another: FGF10, GRM7 [PMID 14734786].
Found in complexes with one another: FGF11, GRM7 [PMID 14734786].
Found in complexes with one another: FGF13, GRM7 [PMID 14734786].
Found in complexes with one another: FGF14, GRM7 [PMID 14734786].
Found in complexes with one another: FGF16, GRM7 [PMID 14734786].
Found in complexes with one another: FGF17, GRM7 [PMID 14734786].
Found in complexes with one another: FGF18, GRM7 [PMID 14734786].
Found in complexes with one another: FGF19, GRM7 [PMID 14734786].
Found in complexes with one another: FGF2, GRM7 [PMID 14734786].
Found in complexes with one another: FGF20, GRM7 [PMID 14734786].
Found in complexes with one another: FGF21, GRM7 [PMID 14734786].
Found in complexes with one another: FGF22, GRM7 [PMID 14734786].
Found in complexes with one another: FGF23, GRM7 [PMID 14734786].
Found in complexes with one another: FGF3, GRM7 [PMID 14734786].
Found in complexes with one another: FGF4, GRM7 [PMID 14734786].
Found in complexes with one another: FGF5, GRM7 [PMID 14734786].
Found in complexes with one another: FGF6, GRM7 [PMID 14734786].
Found in complexes with one another: FGF7, GRM7 [PMID 14734786].
Found in complexes with one another: FGF8, GRM7 [PMID 14734786].
Found in complexes with one another: FGF9, GRM7 [PMID 14734786].
Found in complexes with one another: FSHB, GRM7 [PMID 14734786].
Found in complexes with one another: GAL, GRM7 [PMID 14734786].
Found in complexes with one another: GAST, GRM7 [PMID 14734786].
Found in complexes with one another: GCG, GRM7 [PMID 14734786].
Found in complexes with one another: GDF10, GRM7 [PMID 14734786].
Found in complexes with one another: GDF11, GRM7 [PMID 14734786].
Found in complexes with one another: GDF2, GRM7 [PMID 14734786].
Found in complexes with one another: GDF3, GRM7 [PMID 14734786].
Found in complexes with one another: GDF5, GRM7 [PMID 14734786].
Found in complexes with one another: GDF6, GRM7 [PMID 14734786].
Found in complexes with one another: GDF7, GRM7 [PMID 14734786].
Found in complexes with one another: GDF9, GRM7 [PMID 14734786].
Found in complexes with one another: GDNF, GRM7 [PMID 14734786].
Found in complexes with one another: GH1, GRM7 [PMID 14734786].
Found in complexes with one another: GHRH, GRM7 [PMID 14734786].
Found in complexes with one another: GIP, GRM7 [PMID 14734786].
Found in complexes with one another: GNRH1, GRM7 [PMID 14734786].
Found in complexes with one another: GRM7, GRP [PMID 14734786].
Found in complexes with one another: GRM7, HBEGF [PMID 14734786].
Found in complexes with one another: GRM7, HGF [PMID 14734786].
Found in complexes with one another: GRM7, IFNA1 [PMID 14734786].
Found in complexes with one another: GRM7, IFNA10 [PMID 14734786].
Found in complexes with one another: GRM7, IFNA13 [PMID 14734786].
Found in complexes with one another: GRM7, IFNA14 [PMID 14734786].
Found in complexes with one another: GRM7, IFNA16 [PMID 14734786].
Found in complexes with one another: GRM7, IFNA17 [PMID 14734786].
Found in complexes with one another: GRM7, IFNA2 [PMID 14734786].
Found in complexes with one another: GRM7, IFNA21 [PMID 14734786].
Found in complexes with one another: GRM7, IFNA4 [PMID 14734786].
Found in complexes with one another: GRM7, IFNA5 [PMID 14734786].
Found in complexes with one another: GRM7, IFNA6 [PMID 14734786].
Found in complexes with one another: GRM7, IFNA7 [PMID 14734786].
Found in complexes with one another: GRM7, IFNA8 [PMID 14734786].
Found in complexes with one another: GRM7, IFNB1 [PMID 14734786].
Found in complexes with one another: GRM7, IFNG [PMID 14734786].
Found in complexes with one another: GRM7, IFNW1 [PMID 14734786].
Found in complexes with one another: GRM7, IGF1 [PMID 14734786].
Found in complexes with one another: GRM7, IGF2 [PMID 14734786].
Found in complexes with one another: GRM7, IHH [PMID 14734786].
Found in complexes with one another: GRM7, IL10 [PMID 14734786].
Found in complexes with one another: GRM7, IL11 [PMID 14734786].
Found in complexes with one another: GRM7, IL12A [PMID 14734786].
Found in complexes with one another: GRM7, IL12B [PMID 14734786].
Found in complexes with one another: GRM7, IL13 [PMID 14734786].
Found in complexes with one another: GRM7, IL15 [PMID 14734786].
Found in complexes with one another: GRM7, IL16 [PMID 14734786].
Found in complexes with one another: GRM7, IL17A [PMID 14734786].
Found in complexes with one another: GRM7, IL18 [PMID 14734786].
Found in complexes with one another: GRM7, IL1A [PMID 14734786].
Found in complexes with one another: GRM7, IL1B [PMID 14734786].
Found in complexes with one another: GRM7, IL3 [PMID 14734786].
Found in complexes with one another: GRM7, IL4 [PMID 14734786].
Found in complexes with one another: GRM7, IL5 [PMID 14734786].
Found in complexes with one another: GRM7, IL6 [PMID 14734786].
Found in complexes with one another: GRM7, IL7 [PMID 14734786].
Found in complexes with one another: GRM7, IL9 [PMID 14734786].
Found in complexes with one another: GRM7, INHA [PMID 14734786].
Found in complexes with one another: GRM7, INHBA [PMID 14734786].